DON (cpd34456) in ModelSEED biochemistry

formula C15H20O6, charge 0, mass 296.319; SMILES CC1=C[C@H]2O[C@@H]3[C@H](O)C[C@@](C)(C34CO4)[C@@]2(CO)[C@H](O)C1=O; InChIKey LINOMUASTDIRTM-QRBKTPBVSA-N

Synonyms: Rd toxin; deoxynivalenol; vomitoxin

MetaCyc CPD-18421

Formed in:
- 3-ADON <=> DON (rxn47934)
- H2O + 15-ADON <=> Acetate + H+ + DON (rxn57034)
- H2O + 3-ADON <=> Acetate + H+ + DON (rxn59988)
Consumed in:
- DON => 15-ADON (rxn44761)